CASKIN1 (CASK interacting protein 1)
Signalling relations curated in SPIKE. Organism: Homo sapiens.

Interacts with: ALK (Y2H) [PMID 17145710]